gluconate 2-dehydrogenase
Rhea reaction RHEA:16653

Enzyme classification: EC 1.1.1.215, gluconate 2-dehydrogenase
Equation: D-gluconate + NADP(+) = 2-dehydro-D-gluconate + NADPH + H(+)
Left side:
- D-gluconate: CHEBI:18391; formula C6H11O7, charge -1; SMILES O=C([O-])[C@H](O)[C@@H](O)[C@H](O)[C@H](O)CO
- NADP(+) [NADP(3−)]: CHEBI:58349; formula C21H25N7O17P3, charge -3; SMILES NC(=O)c1ccc[n+]([C@@H]2O[C@H](COP(=O)([O-])OP(=O)([O-])OC[C@H]3O[C@@H](n4cnc5c(N)ncnc54)[C@H](OP(=O)([O-])[O-])[C@@H]3O)[C@@H](O)[C@H]2O)c1
Right side:
- 2-dehydro-D-gluconate: CHEBI:16808; formula C6H9O7, charge -1; SMILES O=C([O-])C(=O)[C@@H](O)[C@H](O)[C@H](O)CO
- NADPH [NADPH(4−)]: CHEBI:57783; formula C21H26N7O17P3, charge -4; SMILES NC(=O)C1=CN([C@@H]2O[C@H](COP(=O)([O-])OP(=O)([O-])OC[C@H]3O[C@@H](n4cnc5c(N)ncnc54)[C@H](OP(=O)([O-])[O-])[C@@H]3O)[C@@H](O)[C@H]2O)C=CC1
- H(+) [hydron]: CHEBI:15378; formula H, charge 1; SMILES [H+]
Reaction SMILES (left to right): O=C([O-])[C@H](O)[C@@H](O)[C@H](O)[C@H](O)CO.NC(=O)C1=CC=C[N+]([C@@H]2O[C@H](COP(=O)([O-])OP(=O)([O-])OC[C@H]3O[C@@H](N4C=NC5=C4N=CN=C5N)[C@H](OP(=O)([O-])[O-])[C@@H]3O)[C@@H](O)[C@H]2O)=C1>>O=C([O-])C(=O)[C@@H](O)[C@H](O)[C@H](O)CO.NC(=O)C1=CN([C@@H]2O[C@H](COP(=O)([O-])OP(=O)([O-])OC[C@H]3O[C@@H](N4C=NC5=C4N=CN=C5N)[C@H](OP(=O)([O-])[O-])[C@@H]3O)[C@@H](O)[C@H]2O)C=CC1.[H+]
Status: approved, chemically balanced.
Gene Ontology function: GO:0008873 gluconate 2-dehydrogenase (NADP+) activity
Cross-references: EcoCyc 1.1.1.215-RXN; MetaCyc 1.1.1.215-RXN; KEGG R01739

Enzymes curated in Swiss-Prot (4 proteins, 4 organisms):
- Escherichia coli (strain K12): ghrB, Glyoxylate/hydroxypyruvate reductase B (P37666; experimental; PMID:11237876)
- Gluconobacter oxydans (strain 621H) (Gluconobacter suboxydans): GOX0417, 2-ketogluconate reductase (Q5FTU6; experimental; PMID:20676631)
- Bacillus subtilis (strain 168): yvcT, Probable 2-ketogluconate reductase (O32264)
- Dictyostelium discoideum (Social amoeba): tkrA, Probable 2-ketogluconate reductase (Q54DP1)

Literature: PMID:11237876, PMID:20676631
